# EFM4

Organism: Saccharomyces cerevisiae S288C
Source: Gene Ontology annotations (SGD)

Targets (1):
- TEF1 (S000006284), translation elongation factor EF-1 alpha: target of protein-lysine N-methyltransferase activity, direct assay, PMID 20510667

Regulator gene: S000001326, Efm4p
